PDZD2 (PDZ domain containing 2)
Signalling relations curated in SPIKE. Organism: Homo sapiens.

- Interacts with: CST3 (IP) [PMID 16713569]; NRXN1 (Y2H) [PMID 12421765, 17145710]